An enzyme

Reaction
- pyridoxine + O2 = pyridoxal + H2O2

Reactions in KEGG
- Pyridoxine + Oxygen <=> Pyridoxal + Hydrogen peroxide (R01711)

Substrates
- pyridoxine; O2

Products
- pyridoxal; H2O2

Pathways
- Vitamin B6 metabolism (map00750)
- Metabolic pathways (map01100)
- Microbial metabolism in diverse environments (map01120)

Name of this enzyme: pyridoxine 4-oxidase
EC 1.1.3.12
Class: Oxidoreductases > Acting on the CH-OH group of donors > With oxygen as acceptor
Systematic name: pyridoxine:oxygen 4-oxidoreductase
Also called: pyridoxin 4-oxidase; pyridoxol 4-oxidase

Comment
- A flavoprotein. Can also use 2,6-dichloroindophenol as an acceptor.

Orthologs
- pyridoxine 4-oxidase (pno, K18607)

History
- EC 1.1.3.12 created 1972, modified 1976

References
- Sundaram TK and Snell EE. The bacterial oxidation of vitamin B6. V. The enzymatic formation of pyridoxal and isopyridoxal from pyridoxine. J Biol Chem 244:2577-84 (1969) PMID:5769992
